ARTN: pathway-derived functional interactions
Reactome functional interaction network. Organism: Homo sapiens.

- ARTN acts on [catalysis] HRAS, KRAS, NRAS.
- ARTN is functionally linked, without direction, to [same complex, shared input] DOK1, DOK2, DOK4, DOK5, DOK6, FRS2, GAB1, GAB2, GFRA1, GFRA3, GRB10, GRB2, GRB7, IRS2, MAPK7, NCAM1, PDLIM7, PIK3CA, PIK3CB, PIK3CD, PIK3R1, PLCG1, PRKCA, PTPN11, RAP1GAP, RET, SHANK3, SHC1, SHC3, SOS1, SRC.